MNXR134422: (R)-4'-Phosphopantothenate:L-cysteine ligase

Reaction: CDP (MNXM1102191) + N-[(R)-4-phosphopantothenoyl]-L-cysteine (MNXM730898) + phosphate (MNXM9) = CTP (MNXM1103718) + (R)-4'-phosphopantetheine (MNXM373) + L-cysteine (MNXM738068)
Not balanced or not checked.
EC numbers: 6.3.2.5 (phosphopantothenate--cysteine ligase (CTP))

The same reaction in each source database:
- ModelSEED rxn02955 ((R)-4'-Phosphopantothenate:L-cysteine ligase; phosphopantothenate-cysteine ligase): CTP + L-Cysteine + Phosphopantetheine = Phosphate + H+ + CDP + (R)-4'-Phosphopantothenoyl-L-cysteine
